6-(Dibromomethylene)-17beta-hydroxy-androst-4-en-3-one propionate
KEGG compound C15359

## Properties
Formula: C23H30Br2O3
Exact mass: 512.0562
Mol weight: 514.2905

## Cross-references
PubChem: 17396356
ChEBI: 79861
NIKKAJI: J2.794.083H
